AY442225 | Rimoc_00010 | 2 | 1897 | + | polyketide synthase(fragment) | rimB | | 1.1 PKS |
AY442225 | Rimoc_00020 | 3133 | 2006 | - | hypothetical protein | rimC | | 5.4 hypothetical protein |
AY442225 | Rimoc_00030 | 3375 | 5024 | + | putative cholesterol oxidase | rimD | | 5.2 function unknown |
AY442225 | Rimoc_00040 | 5254 | 6636 | + | glycosyltransferase | rimE | mycosamine | 2.3 modification addition of sugar moiety |
AY442225 | Rimoc_00050 | 6690 | 7748 | + | putative GDP-3-keto-6-deoxy-D-mannose C-3 aminotransferase | rimF | mycosamine | 2.3 modification addition of sugar moiety |
AY442225 | Rimoc_00060 | 7777 | 9039 | + | cytochrome P450 | rimG | C-14 carboxy group formation | 3.3 modification reduction |
AY442225 | Rimoc_00070 | 9125 | 9316 | + | putative ferredoxin | rimH | | 4.5 electron carrier |
AY442225 | Rimoc_00080 | 9397 | 14610 | + | polyketide synthase | rimA | | 1.1 PKS |
AY442225 | Rimoc_00090 | 16367 | 14688 | - | putative transposase | orf1 | | 5.1 general function |
AY442225 | Rimoc_00100 | 17843 | 16497 | - | putative crotonyl-CoA reductase | rimJ | ethylmalonyl-CoA | 2.1 modification addition of extender units |
AY442225 | Rimoc_00110 | 18550 | 18149 | - | putative acetyltransferase | rimK | | 5.1 general function | biosynthetic gene cluster (DoBISCUIT)

Organism: Streptomyces diastaticus; strain 108

Genes, in cluster order
- rimE (Rimoc_00040, AY442225 5254-6636, +): glycosyltransferase. mycosamine; 2.3 modification addition of sugar moiety
  note: glycosyl transferase
  PMID 15123265: Starter unit choice determines the production of two tetraene macrolides, rimocidin and CE-108, in Streptomyces diastaticus var. 108. (Chem Biol. , 2004) PMID 16242652: A tailoring activity is responsible for generating polyene amide derivatives in Streptomyces diastaticus var. 108. (Chem Biol. , 2005) Curator's comment: [PMID: 15123265](2004) Streptomyces diastaticus var. 108におけるrimocidin と CE-108の二つのtetraene macrolidesの生産に関する文献。 rimE; glycosyl transferase rimE破壊変異株では、rimocidin非生産となることを確認している。また、このrimE破壊変異株でのrimocidinとCE-108 の両aglyconesの存在をHPLC-MSで確認しており、これはRimEが両aglyconesへのtransglycosylateを担うglycosyl transferaseとして機能することを示すとしている。さらに、この両aglyconesは抗真菌活性を示さないことより、amino sugarのの生体的役割も確かめられたとしている。 --- [PMID:16242652](2005) RimE disruptant mutantで検出されるのは、C-14がmethyl基のrimocidin C/CE-108Cのaglyconeと、C-14がCOOH基のrimocidin/CE-108のaglycone. よって、RimEはaglyconeのC-17にmycosamineを結合させるGTaseであり、polyene amidesが見られないことからamidotransferase活性にはC-17でのmycosamineの取り込みが必要であると示唆される。 Family/Domain FD IPR002213 Curator's comment: [IPR002213] UDP-glucuronosyl/UDP-glucosyltransferase (Family) Function GO:0016758 transferase activity, transferring hexosyl groups
- rimF (Rimoc_00050, AY442225 6690-7748, +): putative GDP-3-keto-6-deoxy-D-mannose C-3 aminotransferase. mycosamine; 2.3 modification addition of sugar moiety; EC 2.6.1.-
  note: aminotransferase
  PMID 15123265: Starter unit choice determines the production of two tetraene macrolides, rimocidin and CE-108, in Streptomyces diastaticus var. 108. (Chem Biol. , 2004) Curator's comment: Streptomyces diastaticus var. 108におけるrimocidin と CE-108の二つのtetraene macrolidesの生産に関する文献。 rimF; resembles aminotransferase rimF自体の機能解析は行われていないが、相同性よりaminotransferaseと予想している。 Related Reference ACC Q93NX0 NITE Amph_00130 PmId PMID 16079135: Biosynthesis of amphotericin derivatives lacking exocyclic carboxyl groups. (J Biol Chem. , 2005) Curator's comment: <AmphDII, Streptomyces nodosus, BLAST 3; id=79%> Streptomyces nodosusにおけるamphDII gene欠損株では、amphotericin aglyconeにC3でamino基を持たない(代わりにOH基を持つ)neutral deoxyhexoseの付着を招いた。
- rimG (Rimoc_00060, AY442225 7777-9039, +): cytochrome P450. C-14 carboxy group formation; 3.3 modification reduction
  note: cytochrome P450 monooxygenase
  PMID 15123265: Starter unit choice determines the production of two tetraene macrolides, rimocidin and CE-108, in Streptomyces diastaticus var. 108. (Chem Biol. , 2004) PMID 16242652: A tailoring activity is responsible for generating polyene amide derivatives in Streptomyces diastaticus var. 108. (Chem Biol. , 2005) Curator's comment: [PMID: 15123265](2004) Streptomyces diastaticus var. 108におけるrimocidin と CE-108の二つのtetraene macrolidesの生産に関する文献。 rimG; resembles cytochrome P450 monooxygenase rimG自体の機能解析は行われていないが、相同性よりcytochrome P450 monooxygenaseと予想している。 -- [PMID:16242652](2005) RimG disruptant mutantでは、rimocidin and CE-108のC-14でCOOH基の代わりにCH3基を持つ化合物を産生。 よってRimGは、このC-14での酸化を担う。 mutant産生noncarboxylated tetraenesは、cholesterol-containing membranesに対しての毒性が下がっている。 Related Reference ACC B3XWK3 PmId PMID 18640605: Increase in pladienolide D production rate using a Streptomyces strain overexpressing a cytochrome P450 gene. (J Biosci Bioeng. , 2008) Curator's comment: <Cytochrome P450 monooxygenase (psmA), Streptomyces sp. A-1544, BLAST 20; id=42%> Streptomyces sp. A-1544にpladienolide B 16-hydroxylaseをエンコードするpsmAを過剰発現させると、pladienolide B より pladienolide Dへの変換が15倍高くなることを示している。また、この変換にはpsmAの下流のferredoxinをエンコードするpsmBの産物が必要であることが示されている。
- rimH (Rimoc_00070, AY442225 9125-9316, +): putative ferredoxin. 4.5 electron carrier
  note: ferredoxin
  PMID 15123265: Starter unit choice determines the production of two tetraene macrolides, rimocidin and CE-108, in Streptomyces diastaticus var. 108. (Chem Biol. , 2004) Curator's comment: Streptomyces diastaticus var. 108におけるrimocidin と CE-108の二つのtetraene macrolidesの生産に関する文献。 rimH; ferredoxin rimH自体の機能解析は行われていないが、相同性よりferredoxinと予想している。 Related Reference ACC P18324 PmId PMID 1846297: Ferredoxins from two sulfonylurea herbicide monooxygenase systems in Streptomyces griseolus. (Biochemistry. , 1991) Curator's comment: <Ferredoxin-1 (suaB), Streptomyces griseolus, BLAST 8; id=61%> sulfonylurea herbicideが誘発されたStreptomyces griseolusの可溶性タンパク質フラクションより、Fd-1 と Fd-2の二種類のフェレドキシンを精製し、どちらも、aerobic mixture of NADPH、spinach ferredoxin:NADP oxidoreductase、精製したcytochrome P-450SU1とherbicide基質にsulfonylurea monooxygenase活性を復元できることが示されている。また、cytochromes P-450, P-450SU1 (CYP105A1) と P-450SU2 (CYP105B1)は、それぞれFd-1 と Fd-2の近傍に位置していることが示されている。
- rimA (Rimoc_00080, AY442225 9397-14610, +): polyketide synthase. 1.1 PKS
  note: type I polyketide synthase
  modules and substrates: 0 acetyl-CoA for CE-108; butyryl-CoA for Rimocidin
  domain order (lower case is inactive): CoL - ACP - KS - AT - ACP
  PMID 15123265: Starter unit choice determines the production of two tetraene macrolides, rimocidin and CE-108, in Streptomyces diastaticus var. 108. (Chem Biol. , 2004) PMID 21821762: Initiation of polyene macrolide biosynthesis: interplay between polyketide synthase domains and modules as revealed via domain swapping, mutagenesis, and heterologous complementation. (Appl Environ Microbiol. , 2011) Curator's comment: [PMID: 15123265](2004) Streptomyces diastaticus var. 108におけるrimocidin と CE-108の二つのtetraene macrolidesの生産に関する文献。 rimA; type I PKS (CoL-ACP-KS-AT-ACP) 相同性よりtype I PKSと予想しており、rimocidin/CE-108 biosynthesisにおけるloading moduleであると予測している。 rimA破壊変異株では、oxytetracyclineが過剰生産されることが示されている。rimocidin/CE-108のpathwayがoxytetracyclineのpathwayと競合している結果であると予測。 --- [PMID:21821762](2011) S. noursei nysA mutantをRimAでcross-complementationすると、Nystatinのみが得られた。他のstarterを取らずNystatinのみなのは、NysB KS1 domainの厳しい特異性のためであるとされている。 NysAのAT0 domainを含んだNysA and RimA LMs間のhybiridで、S. diastaticus variant 108 rimA mutantはrimocidin and CE-108の両方の産生が回復される。
- orf1 (Rimoc_00090, AY442225 16367-14688, -): putative transposase. 5.1 general function
  note: transposase
  PMID 15123265: Starter unit choice determines the production of two tetraene macrolides, rimocidin and CE-108, in Streptomyces diastaticus var. 108. (Chem Biol. , 2004) Curator's comment: Streptomyces diastaticus var. 108におけるrimocidin と CE-108の二つのtetraene macrolidesの生産に関する文献。 ORF1; transposase 相同性よりtransposaseと予想している。 ORF1不活化変異株において、polyeneの生産には何の影響も及ぼさないことが確認されている。
- rimJ (Rimoc_00100, AY442225 17843-16497, -): putative crotonyl-CoA reductase. ethylmalonyl-CoA; 2.1 modification addition of extender units; EC 1.3.1.-
  note: crotonyl-CoA reductase
  PMID 15123265: Starter unit choice determines the production of two tetraene macrolides, rimocidin and CE-108, in Streptomyces diastaticus var. 108. (Chem Biol. , 2004) PMID 26284936: New Rimocidin/CE-108 Derivatives Obtained by a Crotonyl-CoA Carboxylase/Reductase Gene Disruption in Streptomyces diastaticus var. 108: Substrates for the Polyene Carboxamide Synthase PcsA. (PLoS One. , 2015) Curator's comment: [PMID: 15123265](2004) Streptomyces diastaticus var. 108におけるrimocidin と CE-108の二つのtetraene macrolidesの生産に関する文献。 rimJ; crotonyl-CoA reductase rimJ自体の機能解析は行われていないが、相同性よりcrotonyl-CoA reductaseと予想している。 rimJ不活化変異株では、rimocidin産物の割合が下がり、一方でCE-108産物の割合が上昇していることが示されている。 --- [PMID: 26284936](2015) rimJ破壊株で産生される誘導体についての解析。それらのうちのひとつCE-108Dは、PKS伸長ステップ13でethylmalonyl-CoAの代わりにmethylmalonyl-CoAが取り込まれた構造だった。CE-108Dはcluster外にあるpolyene carboxamide synthase PcsAにより、改善された薬理学的特性を持つCE-108Eへと変換される。 Related Reference ACC Q53865 PmId PMID 8521864: Purification of crotonyl-CoA reductase from Streptomyces collinus and cloning, sequencing and expression of the corresponding gene in Escherichia coli. (Eur J Biochem. , 1995) Curator's comment: <Crotonyl CoA reductase(ccr), Streptomyces collinus, BLAST 10, id=86%> Streptomyces collinusよりcrotonyl-CoA reductaseを精製し、諸性質を調べている。(ホモダイマーであること、crotonyl-CoA, short-chain-length (C4), enoyl-CoA compoundに対して高い基質特異性を示す一方で、shorter-chain-length (C3), enoyl-CoA thioester, acryloyl-CoAに対しては活性を示さない。) また、crotonyl-CoA reductase遺伝子をクローニングしてE. coliで発現させて精製し、活性を確認している。
- rimK (Rimoc_00110, AY442225 18550-18149, -): putative acetyltransferase. 5.1 general function

PKS Type: TypeI modular
Starter Unit: Rimocidin: butyryl-CoA, CE-108: acetyl-CoA
Chain Length: 14
Sugar Unit: mycosamine
Classification: Polyene Macrolide
Activity: Antifungal
Composition: C39H61NO14, Rimocidin

References
Starter unit choice determines the production of two tetraene macrolides, rimocidin and CE-108, in Streptomyces diastaticus var. 108. Seco EM, Perez-Zuniga FJ, Rolon MS, Malpartida F. Chem Biol. 11 (2004) 357-66, PMID 15123265
A tailoring activity is responsible for generating polyene amide derivatives in Streptomyces diastaticus var. 108. Seco EM, Fotso S, Laatsch H, Malpartida F. Chem Biol. 12 (2005) 1093-101, PMID 16242652
The pcsA gene from Streptomyces diastaticus var. 108 encodes a polyene carboxamide synthase with broad substrate specificity for polyene amides biosynthesis. Seco EM, Miranzo D, Nieto C, Malpartida F. Appl Microbiol Biotechnol. 85 (2010) 1797-807, PMID 19707755
Initiation of polyene macrolide biosynthesis: interplay between polyketide synthase domains and modules as revealed via domain swapping, mutagenesis, and heterologous complementation. Heia S, Borgos SE, Sletta H, Escudero L, Seco EM, Malpartida F, Ellingsen TE, Zotchev SB. Appl Environ Microbiol. 77 (2011) 6982-90, PMID 21821762
New Rimocidin/CE-108 Derivatives Obtained by a Crotonyl-CoA Carboxylase/Reductase Gene Disruption in Streptomyces diastaticus var. 108: Substrates for the Polyene Carboxamide Synthase PcsA. Escudero L, Al-Refai M, Nieto C, Laatsch H, Malpartida F, Seco EM. PLoS One. 10 (2015) e0135891, PMID 26284936